Metixene (INN)
KEGG drug D08209

Properties:
- Formula: C20H23NS
- Exact mass: 309.1551
- Mol weight: 309.4683

Efficacy:
- Antiparkinsonian, Muscarinic acetylcholine receptor antagonist

Pathways of the targets:
- Neuroactive ligand-receptor interaction (hsa04080)
- Cholinergic synapse (hsa04725)

Class:
- Neuropsychiatric agent
- DG01491  Muscarinic cholinergic receptor antagonist
- DG01745  Anticholinergic antiparkinson agent

Classification:
- Anatomical Therapeutic Chemical (ATC) classification > N NERVOUS SYSTEM > N04 ANTI-PARKINSON DRUGS > N04A ANTICHOLINERGIC AGENTS > N04AA Tertiary amines > N04AA03 Metixene
- Risk category of Japanese OTC drugs > Second-class OTC drugs > Inorganic and organic chemicals > Metixene
- Drug groups > Neuropsychiatric agent > DG01491  Muscarinic cholinergic receptor antagonist > DG01745  Anticholinergic antiparkinson agent > DG00853  Metixene
- Target-based classification of drugs > G Protein-coupled receptors > Rhodopsin family > Acetylcholine (muscarinic) > CHRM

Comment:
- ATC code: N04AA03
- Chemical structure group: DG00853

Cross-references:
- CAS: 4969-02-2
- PubChem: 96024897
- LigandBox: D08209
- NIKKAJI: J8.790D
